SFT2D2 (Homo sapiens): relations recorded in Comparative Toxicogenomics Database
Pathway Commons computed the links between genes from records about chemicals. Many just mean that two genes share a chemical or a treatment in the cited papers.

SFT2D2 has its expression controlled by INS [PMID 28628672].
SFT2D2 is affected by 2,3,7,8-tetrachlorodibenzodioxine [PMID 22903824, 32109520]; 3-isobutyl-1-methyl-7H-xanthine [PMID 28628672]; Arsenic [PMID 32525701]; Delta(9)-tetrahydrocannabinol [PMID 29691375]; FR900359 [PMID 37730182]; Lactic Acid [PMID 30851411]; acrolein [PMID 32699268]; aflatoxin B1 [PMID 27153756]; alpha-pinene [PMID 32699268]; benzo[a]pyrene [PMID 21632981, 22228805, 26238291, 27901495]; bisphenol A [PMID 28628672]; cyclosporin A [PMID 27989131]; deoxynivalenol [PMID 31863870]; dexamethasone [PMID 28628672]; indometacin [PMID 28628672]; nickel atom [PMID 24768652, 25583101]; ozone [PMID 32699268]; phenobarbital [PMID 19159669]; quercetin [PMID 21632981]; urethane [PMID 28818685]; volatile organic compound [PMID 32699268].